Organism: Homo sapiens

Regulation collected from pathway and interaction resources:
1. ATF3 (Cyclic AMP-dependent transcription factor ATF-3) represses transcription of [this gene product] [TransmiR; PMID 25150595]
2. ILF3 (Interleukin enhancer-binding factor 3) represses transcription of [this gene product] [TransmiR; PMID 27735951]
3. TP53 (Cellular tumor antigen p53) represses transcription of [this gene product] [TransmiR; PMID 26886852]

Target: hsa-miR-590-3p
Identifier: MIMAT0004801